Pathway figure: The valine degradation pathway from the differentially regulated genes in response to 3–7 days of mechanical overload
Paper: Time course of gene expression during mouse skeletal muscle hypertrophy. Thomas Chaillou, et al. J Appl Physiol (1985). 2013 Oct 1;115(7):1065-1074. PMC3798821, F4
Candidate Homo sapiens genes, from OCR of the figure and alias matching: BCAT2, BCKDHA, BCKDHB, DBT, DLD, KLF15, AUH, EHHADH, HADHA, HADHB, HIBCH, HIBADH

Caption: Schematic representation of the valine degradation pathway from the differentially regulated genes in response to 3–7 days of mechanical overload. This pathway was adapted from the pathway determined by Ingenuity Pathway Analysis. The genes bolded are predicted targets of KLF15 (Kruppel-like factor-15). The gene expression determined by microarray and the gene names are presented in .
